Pathway: pyridoxal 5'-phosphate salvage
Organism: Pasteurella multocida (strain Pm70)

Class: Cofactor metabolism

Sub-pathway: pyridoxal 5'-phosphate from pyridoxal
Step 1 of 1: Pyridoxal kinase PdxY, gene pdxY (PM0290), UniProt Q9CNY1, EC 2.7.1.35
  pyridoxal + ATP = pyridoxal 5'-phosphate + ADP + H(+) [RHEA:10224]
  Cofactors: Mg(2+)
  Evidence for the pathway: by sequence model
